Organism: Arabidopsis thaliana
Source: iPTMnet
Note: the organism is that of the substrates

Substrates (phosphorylation sites) (9):
- BASL (breaking of asymmetry in the stomatal lineage): S145 (UniProt); S168 (UniProt); S235 (UniProt); S246 (UniProt); S89 (UniProt); PMID 25843888
- EXT-like (hydroxyproline-rich glycoprotein family protein): S254 (RLIMS-P); S285 (RLIMS-P); S307 (RLIMS-P); S323 (RLIMS-P); S73 (RLIMS-P); T153 (RLIMS-P); PMID 25010425
- HSFA2 (heat shock transcription factor A2): T249 (RLIMS-P); PMID 23638397
- MAPKKK5 (mitogen-activated protein kinase kinase kinase 5): S599 (RLIMS-P); S682 (RLIMS-P); S692 (RLIMS-P); PMID 29871986
- MYB15 (myb domain protein 15): S168 (RLIMS-P); T18 (RLIMS-P); PMID 28510716
- MYBR1 (myb domain protein r1): S145 (RLIMS-P); S53 (RLIMS-P); PMID 22704933
- NIA2 (nitrate reductase 2): S627 (RLIMS-P); PMID 21593598
- SPCH (basic helix-loop-helix (bHLH) DNA-binding superfamily protein): S177 (UniProt); S186 (UniProt); S193 (UniProt); S211 (UniProt); S219 (UniProt); T214 (UniProt); PMID 19008449
- ZAT6 (6): S223 (RLIMS-P); S8 (RLIMS-P); PMID 23257164

Enzyme: MPK6
